MNXR186321: reaction in the MetaNetX namespace

Reaction: beta-D-galactose (MNXM112) [side 1] + 3 H(+) (MNXM1) [side 2] + N(pros)-phospho-L-histidine residue (MNXM726468) [side 2] = beta-D-galactose 6-phosphate (MNXM16292) [side 2] + Protein-Histidines (MNXM680853) [side 2]
Mass and charge balanced. Transport between compartments.
Compounds:
- beta-D-galactose (MNXM112; chebi:27667), C6H12O6, charge 0, SMILES OC[C@H]1O[C@@H](O)[C@H](O)[C@@H](O)[C@H]1O
- H(+) (MNXM1; mnx:PROTON), H, charge 1, SMILES [H+]
- N(pros)-phospho-L-histidine residue (MNXM726468; chebi:64837), C6H6N3O4P*2, charge -2, SMILES [*]N[C@@H](CC1=CN=CN1P(=O)([O-])[O-])C([*])=O
- beta-D-galactose 6-phosphate (MNXM16292; chebi:41076), C6H13O9P, charge 0, SMILES O=P(O)(O)OC[C@H]1O[C@@H](O)[C@H](O)[C@@H](O)[C@H]1O
- Protein-Histidines (MNXM680853; seedM:cpd27934), C6H8N3O*2, charge 1, SMILES [*][NH2+][C@@H](CC1=CNC=N1)C([*])=O

The same reaction in each source database:
- ModelSEED rxn45469: beta D-Galactose [outside] + PTSH-PHOSPHORYLATED [inside] = Protein-Histidines [inside] + 6-phospho-beta-D-galactose [inside]
